MNXR148221: acetyl-CoA:histone acetyltransferase

Reaction: acetyl-CoA (MNXM1104266) + Histone-L-lysine (MNXM729230) = Histone N6-acetyl-L-lysine (MNXM4614) + CoA (MNXM727276)
Mass and charge balanced.
Compounds:
- acetyl-CoA (MNXM1104266; chebi:57288), C23H34N7O17P3S, charge -4, SMILES CC(=O)SCCNC(=O)CCNC(=O)[C@H](O)C(C)(C)COP(=O)([O-])OP(=O)([O-])OC[C@H]1O[C@@H](N2C=NC3=C2N=CN=C3N)[C@H](O)[C@@H]1OP(=O)([O-])[O-]
- Histone-L-lysine (MNXM729230; keggC:C02415), C7H13N3O2*2, charge 0, SMILES [*]NC(=O)[C@H](CCCCN)NC([*])=O
- Histone N6-acetyl-L-lysine (MNXM4614; keggC:C01997), C9H15N3O3*2, charge 0, SMILES [*]NC(=O)[C@H](CCCCNC(C)=O)NC([*])=O
- CoA (MNXM727276; chebi:57287), C21H32N7O16P3S, charge -4, SMILES CC(C)(COP(=O)([O-])OP(=O)([O-])OC[C@H]1O[C@@H](N2C=NC3=C2N=CN=C3N)[C@H](O)[C@@H]1OP(=O)([O-])[O-])[C@@H](O)C(=O)NCCC(=O)NCCS
EC numbers: 2.3.1.48 (histone acetyltransferase)

The same reaction in each source database:
- KEGG R03552 (acetyl-CoA:histone acetyltransferase): Acetyl-CoA + Histone-L-lysine <=> CoA + Histone N6-acetyl-L-lysine
